Organism: Homo sapiens
Location: Cell membrane; Single-pass type I membrane protein (Probable)
General function: Involved in calcium ion binding
Specific function: Cadherins are calcium dependent cell adhesion proteins. They preferentially interact with themselves in a homophilic manner in connecting cells; cadherins may thus contribute to the sorting of heterogeneous cell types
Domains: Cadherin (PF00028)

## Associated metabolites
Calcium

## Gene Ontology
Component: cell part; membrane; plasma membrane
Function: ion binding; cation binding; metal ion binding; binding; calcium ion binding
Process: cellular process; cell adhesion; cell-cell adhesion; homophilic cell adhesion

## References
PMID 15489334, PMID 12975309, PMID 9721215

Protein: Cadherin-16 (gene CDH16, UniProt O75309, HMDBP07508, locus 16q22.1); also called Kidney-specific cadherin, Ksp-cadherin